1-O-alkyl-2-acetyl-sn-glycerol 3-phosphate (cpd40005) in ModelSEED biochemistry

formula C5H8O7PR, charge -2; SMILES *OC[C@H](COP(=O)([O-])[O-])OC(C)=O

ChEBI 58191

Formed in:
- Acetyl-CoA + 1-O-alkyl-sn-glycero-3-phosphate <=> CoA + 1-O-alkyl-2-acetyl-sn-glycerol 3-phosphate (rxn49211)
Consumed in:
- H2O + 1-O-alkyl-2-acetyl-sn-glycerol 3-phosphate <=> Phosphate + 1-Alkyl-2-acetyl-sn-glycerol (rxn49196)